Pathway: S-adenosylmethioninamine biosynthesis
Organism: Leptospira interrogans serogroup Icterohaemorrhagiae serovar Lai (strain 56601)

Class: Amine and polyamine biosynthesis

Sub-pathway: S-adenosylmethioninamine from S-adenosyl-L-methionine
Step 1 of 1: S-adenosylmethionine decarboxylase proenzyme, gene speH (LB_314.1), UniProt P0C0A0, EC 4.1.1.50
  S-adenosyl-L-methionine + H(+) = S-adenosyl 3-(methylsulfanyl)propylamine + CO2 [RHEA:15981]
  Cofactors: pyruvate
  Evidence for the pathway: by sequence model
